Pathway figure: Osteoporosis – a current view of pharmacological prevention and treatment.
Paper: Osteoporosis – a current view of pharmacological prevention and treatment. Subhajit Das, et al. Drug Des Devel Ther. 2013;7:435-448. PMC3686324, Figure 1
Possible Homo sapiens genes, matched automatically to the figure's text: LRP6, LRP5, CAT, PTH

Caption: The cells responsible for bone remodeling, highlighting key signaling pathways that are targets for therapies recommended for the prevention of osteoporotic fracture.Notes: Osteocytes are embedded within mineralized bone and, in response to mechanical loading or microdamage, provide signals to osteoclasts to resorb. Osteoclast differentiation and function is dependent on the RANKL–RANK signaling pathway, which in vivo, is negatively regulated by OPG. Circulating PTH is a physiological regulator of plasma calcium and binds to PTHR on osteoblasts to indirectly stimulate osteoclast activity via upregulation of RANKL and downregulation of OPG expression. Calcitonin binds to the CTR expressed on mature osteoclasts to reversibly inhibit osteoclast function, although the exact physiological relevance for calcitonin is not fully understood. E2 has a positive effect on bone, through effects on osteoblasts and osteoclasts via ERα. CatK is secreted by resorbing osteoclasts across the convoluted ruffled border membrane and is required to degrade collagen. Osteoclast activity releases factors from the bone, which attract osteoblasts to the site of resorption. Osteoblast differentiation and function is controlled by the Wnt signaling pathway via the LRP5/6 and Frizzled co-receptors, which is regulated by endogenous inhibitors such as sclerostin, expressed by osteocytes and upregulated in response to unloading.Abbreviations: CatK, cathepsin K; CTR, calcitonin receptor; E2, estrogen; ERα, estrogen receptor; LRP5/6, lipoprotein-related protein 5/6; OPG, osteoprotegerin; PTH, parathyroid hormone; PTHR, PTH receptor; RANK, receptor activator of nuclear factor-κB; RANKL, RANK ligand.
